Organism: Saccharomyces cerevisiae S288C
Assembly: Heterotetramer

Components:
siroheme (CHEBI:28599), 2 copies
FAD(3-) (CHEBI:57692), 2 copies
FMN(3-) (CHEBI:58210), 2 copies
Fe4S4 iron-sulfur cluster (CHEBI:64607), 2 copies
MET10 (Sulfite reductase [NADPH] flavoprotein component, UniProt P39692), 2 copies
MET5 (Sulfite reductase [NADPH] subunit beta, UniProt P47169), 2 copies

EC: 1.8.1.2
Rhea reactions: RHEA:13801
Evidence: biological system reconstruction evidence based on inference from background scientific knowledge used in manual assertion (ECO:0005547)
References: PMID 6758853, PMID 1479340, PMID 6751400

Complex: Sulfite reductase complex (NADPH)
Complex Portal accession: CPX-3163
Also called: hydrogen sulfide:NADP+ oxidoreductase; NADPH-sulfite reductase; sulphite reductase complex (NADPH); YSiR

Sulfite reductase is a flavoprotein complex that catalyzes the reduction of sulfite to sulfide in the cysteine and methionine biosynthesis pathway. The activity is also required for sulfate assimilation.

Properties: Strokes radius is 80 A by gel filtration and the molecular weight is estimated to be 604,000. The Km values for sulfite and NADPH is 17 microM and 10 microM, respectively. Enzyme contains two FAD, two FMN and two hemes per molecule.

Gene Ontology: cytoplasm (GO:0005737); sulfite reductase complex (NADPH) (GO:0009337); sulfur amino acid biosynthetic process (GO:0000097); sulfate assimilation (GO:0000103); sulfite reductase (NADPH) activity (GO:0004783)